Adenosylcobalamin biosynthesis in Brucella suis (strain ATCC 23445 / NCTC 10510)

Class: Cofactor biosynthesis

Member: Cobyric acid synthase, gene cobQ (BSUIS_A1362), UniProt B0CHA6
  Function: Catalyzes amidations at positions B, D, E, and G on adenosylcobyrinic A,C-diamide. NH(2) groups are provided by glutamine, and one molecule of ATP is hydrogenolyzed for each amidation.
  Evidence for the pathway: by sequence model

Sub-pathway: adenosylcobalamin from cob(II)yrinate a,c-diamide
Step 7 of 7: Adenosylcobinamide-GDP ribazoletransferase, gene cobS (BSUIS_A0904), UniProt B0CLJ1, EC 2.7.8.26
  alpha-ribazole + adenosylcob(III)inamide-GDP = adenosylcob(III)alamin + GMP + H(+) [RHEA:16049]
  alpha-ribazole 5'-phosphate + adenosylcob(III)inamide-GDP = adenosylcob(III)alamin 5'-phosphate + GMP + H(+) [RHEA:23560]
  Cofactors: Mg(2+)
  Location: Cell inner membrane; Multi-pass membrane protein
  Function: Joins adenosylcobinamide-GDP and alpha-ribazole to generate adenosylcobalamin (Ado-cobalamin). Also synthesizes adenosylcobalamin 5'-phosphate from adenosylcobinamide-GDP and alpha-ribazole 5'-phosphate.
  Evidence for the pathway: by sequence model
